Main peripheral mechanisms of SPM’s anti-nociceptive effect in the dorsal root ganglia (DRGs) and macrophages
The mechanisms of specialized pro-resolving mediators in pain relief: neuro-immune and neuroglial regulations. Yushan Chen, et al. Front Immunol. 2025;16(NA). PMC12611715, F1

The main peripheral mechanisms of SPM’s anti-nociceptive effect in the dorsal root ganglia (DRGs) and macrophages. Mechanism of action of SPM at the DRG and macrophages level: 1. In DRG neurons: SPMs suppress transient receptor potential vanilloid subtype 1 (TRPV1) and TRPA1 activity, thereby reducing spinal dorsal horn release of CGRP and glutamate. This inhibition attenuates CGRP-induced interleukin-1β (IL-1β) release and monosodium urate (MSU) in macrophages. Evidence also suggests that SPMs may block TRPV1 signaling by suppressing AC-PKA-extracellular signal-regulated kinase (ERK) pathway activity and inhibiting the FFAR/protein kinase C (PKC) signaling axis and its effector PKD. The inhibition of TRPA1 by SPM is, rather, exerted by suppressing the free fatty acid receptor 4 (FFAR4)-PKC pathway. SPM targets GPR18 to inhibit the AC/cyclic adenosine monophosphate (cAMP)/PKA signaling pathway, thus inhibiting the P2X3 receptor. 2. In satellite glial cells: SPM acts on GPR37L1 to suppress IL-1β and promote KCNJ10-mediated potassium influx. 3. In macrophages: In the knee joint, RvD1 reduces macrophage phagocytosis of MSU crystals and the maturation and release of IL-1β. In natural macrophages, SPMs activate GPR37, elevating intracellular calcium concentrations to enhance phagocytic capacity. Concurrently, they inhibit the release of pro-inflammatory cytokines [e.g., IL-6, IL-1β, tumor necrosis factor alpha (TNF-α)] from peritoneal macrophages while promoting anti-inflammatory mediators such as IL-10 and transforming growth factor-β 1(TGF-β1)

Automatic matches of the figure's words to Homo sapiens gene names (unchecked): TNF, IL1B, GPR37L1, GPR37, GPR18, TRPV1, TRPA1, FFAR4, KCNJ3, KCNJ10, FFAR1, TRPV4, PKD1, TRPV3
